Reaction: ATP + Cysteamine + (R)-Pantoate <-> Diphosphate + AMP + Pantoyl-beta-mercaptoethylamine (SABIO-RK)

Mycobacterium tuberculosis: pantoate---beta-alanine ligase (EC 6.3.2.1), panC (P9WIL5). Source: Steady-State and Pre-Steady-State Kinetic Analysis of Mycobacterium tuberculosis Pantothenate Synthetase (PMID 11669627).
  - (R)-Pantoate + Cysteamine + ATP => Diphosphate + Pantoyl-beta-mercaptoethylamine + AMP; rate law Ping Pong Bi Bi; recombinant; pH 7.8, 25 °C; Km(Cysteamine) 0.0254 ± 0.0025 M, kcat/Km(Cysteamine) 2.52 M^-1 s^-1, concentration((R)-Pantoate) 0.005 M, kcat 0.063 ± 0.002 s^-1, concentration(ATP) 0.01 M